Enteric nervous system development enabled by chd8 Drer
Organism: Danio rerio
Type: Gene Ontology causal activity model

Activities:
1. activity of chd8 [PMID 36375841]
   is causally upstream of or within intestinal epithelial structure maintenance [PMID 36375841]

2. activity of chd8 [PMID 36375841]
   is causally upstream of or within digestive tract morphogenesis [PMID 36375841]

3. activity of chd8 [PMID 36375841]
   is causally upstream of or within enteric nervous system development [PMID 36375841]

4. activity of chd8 [PMID 36375841]
   is causally upstream of or within neural crest cell migration [PMID 36375841]
Other statements:
- chd8
- digestive tract morphogenesis
- intestinal epithelial structure maintenance
- molecular_function

Gene products: chd8